Bt-resistance mechanisms in target pests
Recent progress on the interaction between insects and Bacillus thuringiensis crops. Yutao Xiao, et al. Philos Trans R Soc Lond B Biol Sci. 2019 Mar 4;374(1767):20180316. PMC6367150, F2

Bt-resistance mechanisms in target pests. The main mechanisms include disruption of the activation of Bt protoxin, mutations or regulation of Bt receptors such as cadherin, ATP binding cassette (ABC) transporters, alkaline phosphatases (ALPs), and aminopeptidase N (APNs), and changes in immune systems. In Bt-resistant insects, activation of Bt toxin and binding of specific receptors on the midgut membrane can activate the mitogen-activated protein kinase (MAPK) signalling pathway, reducing the expression level of Bt-receptor genes via different transcription factors. The MAPK pathway and other regulators may enhance resistance to Bt toxin through the repair of cell membrane damage and changes in the immune system. SSS, sodium solute symporter; GSL, glycosphingolipids; TF, transcription factor.
